Organism: Arabidopsis thaliana
Source: PlantGSEA

Genes (13):
- AP2 (Integrase-type DNA-binding superfamily protein)
- HSD3 (hydroxysteroid dehydrogenase 3)
- Hsp89.1 (HEAT SHOCK PROTEIN 89.1)
- MIR172a (ncRNA)
- MIR172b (ncRNA)
- MIR172c (ncRNA)
- MIR172e (ncRNA)
- RAP2.7 (uncharacterized protein)
- SMZ (Integrase-type DNA-binding superfamily protein)
- SNZ (Integrase-type DNA-binding superfamily protein)
- SWEET2 (Nodulin MtN3 family protein)
- TOE2 (target of early activation tagged (EAT) 2)
- TOE3 (target of early activation tagged (EAT) 3)

Gene set: BREAKFIELD_PREDICTED_ATH-MIR172A
Predicted targets of ath-miR172a according to Breakfield et al., Genome Research 2011.
Collection: other
